Volatile Organic Compounds
Mus musculus, Comparative Toxicogenomics Database, MeSH D055549

Volatile Organic Compounds results in decreased expression of mRNA:
- Mir122, Mir125b-2, Mir140, Mir142, Mir150, Mir30b, Mir34b, Mir34c, Mir431, Mir99b, Mirlet7a-1 (PMID 24733833)

Volatile Organic Compounds results in increased expression of mRNA:
- Mir1187, Mir125a, Mir3472 (PMID 24733833)

Volatile Organic Compounds results in increased expression of protein:
- Cxcl15 (PMID 24733833)

Effects on cell and tissue processes:
- Volatile Organic Compounds results in decreased glutathione biosynthetic process, in Lung (PMID 24733833)
- Volatile Organic Compounds results in increased nitric oxide biosynthetic process, in Lung (PMID 24733833)
